Metabolism of tryptophan to 5-HIAA
Increase of urinary 5-hydroxyindoleacetic acid excretion but not serum chromogranin A following over-the-counter 5-hydroxytryptophan intake. Tisha Joy, et al. Can J Gastroenterol. 2008 Jan;22(1):49-53. PMC2659120, F1

Metabolism of tryptophan to 5-HIAA. Normally, conversion of tryptophan to 5-HIAA occurs through the intermediates of 5-HTP and 5-HT (serotonin). Oral ingestion of 5-HTP can enter the metabolic pathway for conversion by aromatic L-amino acid decarboxylase, with eventual production of 5-HIAA
